COL21A1
Type: protein
Organism: Homo sapiens
Identifier: Q96P44
Protein name: Collagen alpha-1(XXI) chain

Targets:
COL21A1 up-regulates the activity of A2/b1 integrin (complex) by binding. PMID 35267698
COL21A1 up-regulates the activity of DDR1 by binding. PMID 17318226
COL21A1 up-regulates the activity of DDR2 by binding. PMID 17318226